A KEGG ortholog group

## Functional classification
KEGG Orthology (KO) > Not Included in Pathway or Brite > Unclassified: metabolism > Enzymes with EC numbers
Enzymes > 1. Oxidoreductases > 1.14  Acting on paired donors, with incorporation or reduction of molecular oxygen > 1.14.16  With reduced pteridine as one donor, and incorporation of one atom of oxygen into the other donor > 1.14.16.5  this ortholog

This ortholog is alkylglycerol monooxygenase.
KEGG ortholog K15537
Symbol: AGMO
EC: 1.14.16.5

## Genes in model organisms
Homo sapiens (human): AGMO
Mus musculus (house mouse): Agmo
Caenorhabditis elegans (nematode): agmo-1
Rattus norvegicus (rat): Agmo
Danio rerio (zebrafish): agmo

## References
Watschinger K et al. Identification of the gene encoding alkylglycerol monooxygenase defines a third class of tetrahydrobiopterin-dependent enzymes. Proc Natl Acad Sci U S A 107:13672-7 (2010) doi:10.1073/pnas.1002404107
